chymopapain
EC 3.4.22.6
Class: Hydrolases > Acting on peptide bonds (peptidases) > Cysteine endopeptidases
Also called: chymopapain A; chymopapain B; chymopapain S

## Reaction
* Similar to that of papain

## Comment
* The major endopeptidase of papaya (Carica papaya) latex. It has multiple chromatographic forms. In peptidase family C1 (papain family).

## Orthologs
* chymopapain (K20738)

## History
* EC 3.4.22.6 created 1961 as EC 3.4.4.11, transferred 1972 to EC 3.4.22.6

## References
* Brocklehurst K et al. Cysteine proteinases. In: Neuberger A, Brocklehurst K (eds). New Comprehensive Biochemistry: Hydrolytic Enzymes. Amsterdam: Elsevier; 1987. p. 39-158.
* Jacquet A et al. The thiol proteinases from the latex of Carica papaya L. III. The primary structure of chymopapain. Biol Chem Hoppe Seyler 370:425-34 (1989) PMID:2500950
* Buttle DJ et al. The preparation of fully active chymopapain free of contaminating proteinases. Biol Chem Hoppe Seyler 371:1083-8 (1990) PMID:2085414
